An outline of the inhibition of type I IFN signaling pathways by viral proteins of KSHV
Multi-Step Regulation of Innate Immune Signaling by Kaposi’s Sarcoma-associated Herpesvirus. Hye-Ra Lee, et al. Virus Res. ;209:39-44. PMC4575611, F1

An outline of the inhibition of type I IFN signaling pathways by viral proteins of KSHV. Following KSHV infection of cells, specific TLRs are activated, initiating the recruitment of adaptor proteins, MyD88 and TRIF. Subsequently, it leads to the activation of TBK1 and IKKε, which phosphorylate IRF3. IRF3 then dimerizes and translocates to the nucleus and participates in the transcriptional activation of the IFN-β promoter. Binding of newly secreted IFN-β to the type I IFN receptor (IFNAR1) leads to the activation of the JAK-STAT, resulting in forming thee ISGF3 complex. ISGF3 binds to ISRE found in numerous IFN-induced gene promoters, like IRF7. Newly synthesized IRF7 is phosphorylated by TBK1 and IKKε, which can then homodimerize or heterodimerize with IRF3 before binding to the promoters of the genes that encode IFN-α/β. Moreover, dsDNA accumulates in the cytoplasm after infection by KSHV. The intracellular DNA recognized by cytoplasmic receptor, IFI16 and cGAS. Alternatively, dsDNA is transcribed into dsRNA by polymerase III in cell-type specific manner. Generated dsRNA is recognized by RIG-1 and production of type I IFNs are induced. Following DNA stimulation, an ER protein STING translocates from the ER to the cytoplasmic punctate structure and subsequently it recruits TBK1 and IKKε. Among the KSHV-encoded proteins, numerous proteins target this pathway. Black squares indicate KSHV proteins.

Text mining of the figure suggests these Homo sapiens genes: TLR4, TLR9, TLR3, MYD88, CGAS, TRAF3, TRAF6, IRAK1, IRF7, IRF3, IFI16
